ZDB-PUB-200403-70
Organism: Danio rerio
Type: Gene Ontology causal activity model

Activities:
1. activity of nod1 [mutant phenotype: PMID 32169843]
   is causally upstream of or within defense response to virus [mutant phenotype: PMID 32169843]

Gene products: nod1